Pathway figure: Crosstalk and integration of jasmonic acid (JA), salicylic acid (SA), and ethylene (ET) pathways in defense responses against herbivores
Paper: Plant immunity to insect herbivores: mechanisms, interactions, and innovations for sustainable pest management. Prabhakaran Vasantha-Srinivasan, et al. Front Plant Sci. 2025;16(NA). PMC12321809, F7
Possible Homo sapiens genes, matched automatically to the figure's text: NPR1

Caption: Crosstalk and integration of jasmonic acid (JA), salicylic acid (SA), and ethylene (ET) pathways in defense responses against herbivores. The diagram illustrates the complex signaling interactions among the JA, SA, and ET pathways in mediating plant defenses. The JA pathway initiates defense via COI1 and MYC2, with regulatory control by JAZ repressors. ET signaling interacts synergistically with JA, enhancing defenses via ERF1 activation downstream of JA-ET convergence. SA signaling, regulated by NPR1 and TGA, activates defenses against both herbivores and pathogens, while WRKY70 modulates antagonism between SA and JA pathways. Pathways are color-coded: teal for JA, purple for SA, red for ET, and brown for defense outcomes (created using BioRender.com)
